# Other;SLC;SLC8
Organism: Homo sapiens
Source: Almen2009, classes

Members (3):
SLC8A1, SLC8A2, SLC8A3